Notch signaling pathway and agents in clinical development
Targeting Notch signaling pathway in cancer: Clinical development advances and challenges. Naoko Takebe, et al. Pharmacol Ther. ;141(2):140-149. PMC3982918, F1

Notch signaling pathway and agents in clinical development. Two major classes of Notch inhibitors are currently in early clinical development: γ-secretase inhibitors (GSIs) and monoclonal antibodies (mAbs) against Notch receptors or ligands.

Candidate Homo sapiens genes, from OCR of the figure and alias matching: JAG2, JAG1, DLL4, DLL1, DLL3, FURIN, MYC, CCND3
Candidate Mus musculus genes, from OCR of the figure and alias matching: Jag2, Jag1, Dll4, Dll1, Dll3, Notch4, Notch2, Notch1, Notch3, Furin, Myc, Ccnd3, Csl
